MNXR183244: dTDP-4-amino-4,6-dideoxy-D-glucose ammonia-lyase (dTDP-3-oxo-4,6-dideoxy-D-glucose-forming)

Reaction: dTDP-3-dehydro-4,6-dideoxy-alpha-D-glucose + NH4(+) = dTDP-4-amino-4,6-dideoxy-alpha-D-glucose
Mass and charge balanced.
Compounds:
- dTDP-3-dehydro-4,6-dideoxy-alpha-D-glucose (MNXM1101297; chebi:76280), C16H22N2O14P2, charge -2, SMILES CC1=CN([C@H]2C[C@H](O)[C@@H](COP(=O)([O-])OP(=O)([O-])O[C@H]3O[C@H](C)CC(=O)[C@H]3O)O2)C(=O)NC1=O
- NH4(+) (MNXM729302; chebi:28938), H4N, charge 1, SMILES [H][N+]([H])([H])[H]
- dTDP-4-amino-4,6-dideoxy-alpha-D-glucose (MNXM114266; chebi:68501), C16H26N3O14P2, charge -1, SMILES CC1=CN([C@H]2C[C@H](O)[C@@H](COP(=O)([O-])OP(=O)([O-])O[C@H]3O[C@H](C)[C@@H]([NH3+])[C@H](O)[C@H]3O)O2)C(=O)NC1=O

The same reaction in each source database:
- ModelSEED rxn39911 (dTDP-4-amino-4,6-dideoxy-D-glucose ammonia-lyase (dTDP-3-oxo-4,6-dideoxy-D-glucose-forming)): dTDP-4-amino-4,6-dideoxy-D-glucose = NH3 + dTDP-3-oxo-4,6-dideoxy-alpha-D-glucose
